MNXR207284: reaction in the MetaNetX namespace

Reaction: hydrogencarbonate (MNXM1094693) [side 1] + 2,4-dinitrophenyl-S-glutathione (MNXM1101886) [side 1] + prostaglandin-e3 (MNXM1560469) [side 2] = hydrogencarbonate (MNXM1094693) [side 2] + 2,4-dinitrophenyl-S-glutathione (MNXM1101886) [side 2] + prostaglandin-e3 (MNXM1560469) [side 1]
Mass and charge balanced. Transport between compartments.

The same reaction in each source database:
- VMH r2288: Bicarbonate [cytosol] + 1-(S-Glutathionyl)-2,4-Dinitrobenzene [cytosol] + prostaglandin-e3 [extracellular] => Bicarbonate [extracellular] + 1-(S-Glutathionyl)-2,4-Dinitrobenzene [extracellular] + prostaglandin-e3 [cytosol]
